A lipid-related gene of Arabidopsis thaliana (LIPID MAPS Proteome Database).

GO function: ATP binding (IEA); inositol pentakisphosphate 2-kinase activity (IEA)
Domains: Inositol-pentakisphosphate 2-kinase

Together, these records describe AT1G59312, Inositol-pentakisphosphate 2-kinase-like protein (Arabidopsis thaliana).